MNXR169228: reaction in the MetaNetX namespace

Reaction: UDP + H(+) + 1,2-di-(9Z,12Z-octadecadienoyl)-3-beta-D-galactosyl-sn-glycerol = UDP-alpha-D-galactose + 1,2-di-(9Z,12Z-octadecadienoyl)-sn-glycerol
Mass and charge balanced.
Compounds:
- UDP (MNXM1102128; chebi:58223), C9H11N2O12P2, charge -3, SMILES O=C1C=CN([C@@H]2O[C@H](COP(=O)([O-])OP(=O)([O-])[O-])[C@@H](O)[C@H]2O)C(=O)N1
- H(+) (MNXM1; mnx:PROTON), H, charge 1, SMILES [H+]
- 1,2-di-(9Z,12Z-octadecadienoyl)-3-beta-D-galactosyl-sn-glycerol (MNXM62077; chebi:90506), C45H78O10, charge 0, SMILES CCCCC/C=C\C/C=C\CCCCCCCC(=O)OC[C@H](CO[C@@H]1O[C@H](CO)[C@H](O)[C@H](O)[C@H]1O)OC(=O)CCCCCCC/C=C\C/C=C\CCCCC
- UDP-alpha-D-galactose (MNXM1104754; chebi:66914), C15H22N2O17P2, charge -2, SMILES O=C1C=CN([C@@H]2O[C@H](COP(=O)([O-])OP(=O)([O-])O[C@H]3O[C@H](CO)[C@H](O)[C@H](O)[C@H]3O)[C@@H](O)[C@H]2O)C(=O)N1
- 1,2-di-(9Z,12Z-octadecadienoyl)-sn-glycerol (MNXM49611; chebi:77127), C39H68O5, charge 0, SMILES CCCCC/C=C\C/C=C\CCCCCCCC(=O)OC[C@H](CO)OC(=O)CCCCCCC/C=C\C/C=C\CCCCC

The same reaction in each source database:
- Rhea 48492: 1,2-di-(9Z,12Z-octadecadienoyl)-sn-glycerol + UDP-alpha-D-galactose = 1,2-di-(9Z,12Z-octadecadienoyl)-3-beta-D-galactosyl-sn-glycerol + UDP + H(+)
